# nucleus inner membrane
Organism: Homo sapiens
Source: Ramilowski location, location

Members (21):
ATP1B4, EMD, FAM169A, KCNH1, LBR, LEMD2, LEMD3, LMNB1, LMNB2, LRPPRC, NPAP1, NRM, SIGMAR1, SUN1, SUN2, SUN5, TMEM201, TMEM43, TOR1AIP1, UNC50, ZMPSTE24